A biochemical reaction

Equation
L-Kynurenine + 2-Oxoglutarate <=> 4-Hydroxy-2-quinolinecarboxylic acid + L-Glutamate + H2O

Compounds
- H2O (C00001, H2O)
- L-Glutamate (C00025, C5H9NO4)
- 2-Oxoglutarate (C00026, C5H6O5)
- L-Kynurenine (C00328, C10H12N2O3)
- 4-Hydroxy-2-quinolinecarboxylic acid (C01717, C10H7NO3)

Name of this reaction: L-kynurenine:2-oxoglutarate aminotransferase
KEGG reaction R12688

Enzymes
- kynurenine---oxoglutarate transaminase (EC 2.6.1.7)

Comment
- two-step reaction (see R01956+R03445)
